Ribavirin ADME

Organism: Homo sapiens
Source: Reactome R-HSA-9755088

Parent pathway: Drug ADME

Ribavirin (RBV) is a synthetic nucleoside analog structurally related to guanine. It is given orally as part of the treatment of HCV infection, and by inhalation for the treatment of RSV infection. According to the WHO, ribavirin can also be used for the treatment of viral hemorrhagic fevers (WHO 2015).
RBV is administered orally in doses of 400 to 600 mg. It is highly soluble in water and a typical dose is dissolved completely over a wide range of acidities. RBV is rapidly absorbed into the circulation. After the oral administration of 600 mg radiolabeled ribavirin, approximately 61% of the drug was detected in the urine and 12% was detected in the feces. 17% of an administered dose was in unchanged form. RBV accumulates in human erythrocytes and remains in the body for weeks, with a halflife of >100 hours (Goodarzi et al, 2016). A consequence of the accumulation in erythrocytes is the well-known side effect of hemolytic anemia, which is reversible by cessation of administration (FDA label Rebetol, 2013).
Ribavirin is a prodrug. It is metabolized through two different paths: phosphorylation, yielding the active triphosphate (RBV-TP), and degradation via de-ribosylation and hydrolysis of the amide group. The GI tract, and not the liver, appears to be the major site of first-pass elimination (Dixit and Perelson, 2006).
PMID: 26952879, 16501888

Steps in order:

Step 1. SLC29A1 exports RBV
Equilibrative nucleoside transporters are located on both sides of epithelial cells and are essential to the export of ribavirin (RBV) out of cells. They cannot transport the phosphorylated RBV analogs RBV-MP, RBV-DP, and RBV-TP (Podgorska et al, 2005; Errasti-Murugarren and Pastor-Anglada, 2010). Efflux pumps are not involved in RBV export (Karbanova et al, 2019).
Inputs: RBV [cytosol]
Outputs: RBV [extracellular region]
Catalyst: SLC29A1 [plasma membrane], nucleoside transmembrane transporter activity
Where:
  RBV = ribavirin [Guide to Pharmacology:6842]
PMID: 20504255, 30716294, 20096989, 16265592
Next: step 2

Step 2. SLC28C2,3 cotransports RBV and Na+ into cells
The concentrative sodium/nucleoside cotransporters 2 and 3 (CNT2, SLC28A2 and CNT3, SLC28C3) import ribavirin (RBV) together with sodium ions (Na+) into cells. As the transporters are expressed on the plasma membranes of many cell types, RBV may be absorbed extensively (Errasti-Murugarren et al, 2007; Podgorska et al, 2005). Kinetic studies in Xenopus laevis oocytes point to a possible interaction of SLC29A1 with the SLC28A3 transport process (Yamamoto et al, 2010). Presence of interferon-alpha (IFNA) enhances uptake by apparent promotion of SLC28A2 translocation to the plasma membrane (probably by upregulation of SLC28A2 expression), which explains synergistic effects in treatment with both drugs (Pinilla-Macua et al, 2014).
Inputs: Na+ [extracellular region] + RBV [extracellular region]
Outputs: RBV [cytosol] + Na+ [cytosol]
Catalyst: SLC28A2,3 [plasma membrane], nucleoside:sodium symporter activity
Where:
  SLC28A2,3 = any of SLC28A2, SLC28A3
PMID: 24957263, 20096989, 9647364, 17412768, 16265592
Next: step 10, step 1, step 3, step 4, step 12, step 11

Step 3. ADK phosphorylates RBV
Adenosine kinase (ADK) takes part in phosphorylation of ribavirin (RBV) in erythrocytes (Page and Connor, 1990). While 5′-nucleotidase (NT5C2) has a catalytic efficiency much better than that of adenosine kinase (ADK), the actual contribution of ADK to RBV phosphorylation depends on the physiological concentrations of enzymes and other effectors, which are unknown (Wu et al, 2005). Phosphorylation to ribavirin monophosphate (RBV-MP) appears to be the rate-limiting step in the intracellular ribavirin metabolism resulting in the triphosphate (Page and Connor, 1990).
Inputs: RBV + ATP
Outputs: ADP + RBV-MP
Takes place in: cytosol
Catalyst: adenosine kinase holoenzyme, adenosine kinase activity (EC 2.7.1.20)
Where:
  RBV-MP = ribavirin 5'-monophosphate(2-)
  adenosine kinase holoenzyme = complex of Mg2+, ADK
PMID: 15917509, 2159925
Next: step 5, step 8

Step 4. NT5C2 tetramer phosphorylates RBV
Ribavirin (RBV) phosphorylation to ribavirin monophosphate (RBV-MP) can be catalyzed by the 5′-nucleotidase NT5C2, with a catalytic efficiency much better than that by adenosine kinase (ADK) (Wu et al, 2005). This appears to be the rate-limiting step in the intracellular ribavirin metabolism resulting in the triphosphate (Page and Connor, 1990; Wallden and Nordlund, 2011).
Inputs: RBV + IMP
Outputs: RBV-MP + Ino
Takes place in: cytosol
Catalyst: NT5C2 tetramer, nucleoside phosphotransferase activity (EC 2.7.1.77)
Where:
  Ino = inosine
  NT5C2 tetramer = complex of 4 NT5C2, 4 Mg2+
PMID: 15917509, 2159925, 21396942
Next: step 5, step 8

Step 5. RBV-MP is phosphorylated
Ribavirin diphosphate (RBV-DP) is the intermediate of ribavirin (RBV) activation by phosphorylation, and it is found in cells treated with RBV (Miller et al, 1977; Glue 1999). The enzyme responsible for phosphorylation of the monophosphate is not known. A possible candidate would be cytosolic guanylate kinase 1 (GUK1) which is known to activate carbovir, 6-mercaptopurine and other drugs (see e.g. Miller et al, 1977; Miller et al, 1992 about these activities).
Inputs: RBV-MP + ATP
Outputs: RBV-DP + ADP
Takes place in: cytosol
Catalyst: unknown kinase, nucleoside monophosphate kinase activity (EC 2.7.4.4)
Where:
  RBV-DP = ribavirin 5'-diphosphate(3-)
PMID: 280136, 197968, 10349689, 1383219
Next: step 6

Step 6. NME1,2 hexamers phosphorylate RBV-DP
Both nucleoside diphosphate kinases A and B (NME1, NME2) hexamers phosphorylate ribavirin diphosphate (RBV-DP) to the triphosphate (RBV-TP) (Bourdais et al, 1996; Gallois-Montbrun et al, 2003).
Inputs: RBV-DP + ATP
Outputs: ADP + RBV-TP
Takes place in: cytosol
Catalyst: NME1,2 hexamers, nucleoside diphosphate kinase activity (EC 2.7.4.6)
Where:
  RBV-TP = ribavirin 5'-triphosphate(4-)
  NME1,2 hexamers = any of nucleoside diphosphate kinase 1A:5B heterohexamer, nucleoside diphosphate kinase 2A:4B heterohexamer, NME1:NME2 hexamer, nucleoside diphosphate kinase 4A:2B heterohexamer, nucleoside diphosphate kinase 5A:1B heterohexamer, nucleoside diphosphate kinase A hexamer, nucleoside diphosphate kinase B hexamer
  nucleoside diphosphate kinase 1A:5B heterohexamer = complex of 5 NME2(1-152), NME1
  nucleoside diphosphate kinase 2A:4B heterohexamer = complex of 4 NME2(1-152), 2 NME1
  NME1:NME2 hexamer = complex of 3 NME2(1-152), 3 NME1
  nucleoside diphosphate kinase 4A:2B heterohexamer = complex of 2 NME2(1-152), 4 NME1
  nucleoside diphosphate kinase 5A:1B heterohexamer = complex of NME2(1-152), 5 NME1
  nucleoside diphosphate kinase A hexamer = complex of 6 NME1
  nucleoside diphosphate kinase B hexamer = complex of 6 NME2(1-152)
PMID: 8626464, 12606760
Next: step 11, step 7

Step 7. ITPA dimer hydrolyzes RBV-TP
Ribavirin triphosphate (RBV-TP) was dephosphorylated in vitro by recombinant ITP triphosphatase (ITPAse, ITPA) to a similar extent as its naturally occurring substrate ITP. Reduced ITPase activity in one third of humans causes increased intracellular levels of RBV-TP, leading to increased treatment efficacy (Nystrom et al, 2018; Tanaka et al, 2018). Polymorphisms in the gene encoding ITPase (ITPA) have been associated with protection against ribavirin-induced anemia (Fellay et al, 2010).
Inputs: H2O + RBV-TP
Outputs: RBV-MP + PPi
Takes place in: cytosol
Catalyst: ITPA dimer, nucleoside triphosphate diphosphatase activity (EC 3.6.1.9)
Where:
  ITPA dimer = complex of 2 ITPA
PMID: 30045981, 29580856, 20173735
Next: step 8

Step 8. RBV-MP is dephosphorylated
Nucleate cell types can hydrolyze ribavirin monophosphate (RBV-MP) to ribavirin (RBV). The enzymes possibly responsible for the reaction are cytosolic purine 5'-nucleotidase (NT5C2) and alkaline phosphatases (Page and Connor, 1990).
Inputs: RBV-MP + H2O
Outputs: RBV + phosphate
Takes place in: cytosol
Catalyst: NT5C2 tetramer, 5'-nucleotidase activity (EC 3.1.3.5)
PMID: 2159925
Next: step 10, step 12, step 11

Step 9. SLC29A1 imports RBV
The equilibrative nucleoside transporter 1 (ENT1, SLC29A1) is directly involved in the transport of ribavirin (RBV) into cells, although a molecular mechanism has not been defined. It is possible that the observed dependency of RBV uptake on the presence of SLC29A1 is mediated by its binding to SLC28C2,3 (Yamamoto et al, 2010; Fukuchi et al, 2010). The role of equilibrative nucleoside transporter 2 (ENT2, SLC29A2) seems to be minor, at least in placental cells (Owen et al, 2005; Govindajaran et al, 2008; Nishimura et al, 2019). As both concentrative and equilibrative transporters are ubiquitously expressed, RBV may be absorbed extensively (Jarvis et al, 1998; Errasti-Murugarren and Pastor-Anglada, 2010).
Inputs: RBV [extracellular region]
Outputs: RBV [cytosol]
Catalyst: SLC29A1 [plasma membrane], nucleoside transmembrane transporter activity
PMID: 9605565, 20504255, 30716294, 20096989, 31520644, 15861032, 18635603
Next: step 10, step 11

Step 10. PNP trimer transforms RBV to T-CONH2
Significant amounts of ribavirin (RBV) are phosphorolyzed to 1,2,4-triazole-3-carboxamide (T-CONH2), already in the first pass through intestinal cells. The responsible enzyme purine nucleoside phosphorylase (PNP) is expressed in higher amounts in the small intestine than in the liver, which also correlates with higher cytosolic phosphorolysis activity in intestinal cells. The amount of conversion to T-CONH2 in the liver is additionally reduced by phosphorylation of RBV to RBV-MP. T-CONH2 from this reaction is the major metabolite detectable in urine (Paroni et al, 1989; Furihata et al, 2014).
Inputs: RBV + phosphate
Outputs: T-CONH2 + R1P
Takes place in: cytosol
Catalyst: NP trimer, purine-nucleoside phosphorylase activity (EC 2.4.2.1)
Where:
  T-CONH2 = 1,2,4-triazole-3-carboxamide
  R1P = alpha-D-ribose 1-phosphate(2-)
  NP trimer = complex of 3 PNP
PMID: 24107682, 2737800

Step 11. SLC29A3 imports RBV,RBV-TP to mitochondria
Equilibrative nucleoside transporter 3 (ENT3, SLC29A3) is an intracellular transporter involved in mitochondrial import of ribavirin (RBV) and RBV-TP (Hu et al, 2006; Govindarajan et al, 2009). Mitochondrial import of RBV appears to be a factor contributing to mitochondrial toxicity in patients treated with both RBV and highly active antiretrovirals (HAART) (Reiberger et al, 2010).
Inputs: RBV,RBV-TP [cytosol]
Outputs: RBV,RBV-TP [mitochondrial matrix]
Catalyst: SLC29A3 [mitochondrial outer membrane], nucleoside transmembrane transporter activity
Where:
  RBV,RBV-TP = any of RBV, RBV-TP
PMID: 20486858, 16446384, 19164483

Step 12. ADA deamidates RBV
Ribavirin (RBV) undergoes hydrolytic deamination to its carboxylic acid derivative (RBV-COOH, ICN3297), which does not possess any antiviral activity. The reaction is catalyzed by adenosine deaminase (ADA). As the amount of detectable RBV-COOH is low, deamination is not important in RBV catabolism (Miller et al, 1977; Wu et al, 2003).
Inputs: RBV + H2O
Outputs: NH4+ + RBV-COOH
Takes place in: cytosol
Catalyst: ADA, deaminase activity
Where:
  RBV-COOH = ribavirin carboxylate
PMID: 280136, 12499231

Members (11): ADA, ADK, ITPA, NME1, NME2, NT5C2, PNP, SLC28A2, SLC28A3, SLC29A1, SLC29A3